Benzoate degradation; rn00624 Polycyclic aromatic hydrocarbon degradation; rn01100 Metabolic pathways; rn01120 Microbial metabolism in diverse environments; rn01220 Degradation of aromatic compounds in Acinetobacter baumannii ATCC 19606 = CIP 70.34 = JCM 6841
Subsystem of Curated model of A. baumannii ATCC 19606 (BioModels MODEL2406250008), a genome-scale metabolic model of Acinetobacter baumannii ATCC 19606 = CIP 70.34 = JCM 6841. It holds 1 reaction and 2 genes.

1. Protocatechuate:oxygen 3,4-oxidoreductase (decyclizing) (R01631), EC 1.13.11.3
   Oxygen + 3,4-Dihydroxybenzoate → 3-Carboxy-cis,cis-muconate + H+  (cytoplasm)
   Genes: PROKKA_02747 and PROKKA_02748